Pathway figure: Stressosome is required to transduce low pH signals leading to increased transcription of the amino acid-based acid tolerance mechanisms in Listeria monocytogenes
Paper: The stressosome is required to transduce low pH signals leading to increased transcription of the amino acid-based acid tolerance mechanisms in Listeria monocytogenes . Duarte N. Guerreiro, et al. Access Microbiol. 2022;4(9):acmi000455. PMC9675040, F1

Caption: σB and ArgR regulatory network over the GAD, ADI and AgDI systems. Schematic representation of the regulatory functions of the stressosome, σB and the transcriptional regulator ArgR, the metabolic pathways glutamate decarboxylase, arginine and agmatine deiminase systems and l-arginine biosynthesis pathway in L. monocytogenes . The enzymes depicted in green (GadD3, ArcA and AguA1) correspond to the genes gadD3, arcA and aguA1, respectively, analysed in this study by RT-qPCR. Red and blue arrows represent gene upregulation while dashed blue arrows represent gene repression in stationary phase grown cells identified in other studies. *The newly formed ammonia (NH3) reacts with protons (H+) forming ammonium (NH4+), which neutralizes the cytosolic pH.
